2 reactions in ModelSEED biochemistry, ordered through shared intermediates.

1. GDP-mannose + beta-D-Fructose 6-phosphate <=> GDP + H+ + Mannosylfructose 6-phosphate
  GDP-mannose: D-fructose-6-phosphate 2-alpha-D-mannosyltransferase, rxn15878; EC 2.4.1.246
2. H2O + Mannosylfructose 6-phosphate => Phosphate + Mannosylfructose
  beta-D-fructofuranosyl-alpha-D-mannopyranoside-6F-phosphate phosphohydrolase, rxn13949; EC 3.1.3.79; dG'0 -3.3 +/- 1.5 kcal/mol (dGPredictor)

These steps belong to the MetaCyc pathway mannosylfructose biosynthesis.
Classes: Oligosaccharide Biosynthesis; Carbohydrate Biosynthesis